Organism: Pseudomonas aeruginosa PAO1
Location: Cytoplasmic
General function: DNA repair, base-excision repair
Specific function: DNA-3-methyladenine glycosylase activity, catalytic activity

Protein: hypothetical protein (PA1193)